# Cervical
Organism: Homo sapiens
Source: UniProt tissue, tissue

Members (7):
CALML3, GIPC3, HID1, HILPDA, PHF19, PIBF1, TCEAL7